RPS21 (Homo sapiens): relations recorded in Comparative Toxicogenomics Database
This database curates links between chemicals and genes. Its gene-to-gene pairs are inferred by rule, often only because both genes are linked to the same chemical, so the cited papers may not show a direct effect.

RPS21 has its expression controlled by FGF2 [PMID 37664457]; INS [PMID 28628672]; NAT10 [PMID 35877022].
RPS21 has its state changed by AQP7 [PMID 11972053, 32406909]; AQP9 [PMID 11972053, 19341753, 32406909]; AS3MT [PMID 28537708, 32406909]; CTSL [PMID 23968587, 32406909]; GSTO1 [PMID 16930657, 32406909]; PNP [PMID 12928150, 19248796, 32406909]; SLCO1B1 [PMID 16479312, 32406909].
RPS21 is affected by 17beta-estradiol [PMID 23019147]; 2,4-dibromophenyl 2,4,6-tribromophenyl ether [PMID 31675489]; 3-isobutyl-1-methyl-7H-xanthine [PMID 28628672]; 4,4'-sulfonyldiphenol [PMID 34186270]; Arsenic Trioxide [PMID 25419056]; Bisphenol B [PMID 34186270]; Delta(9)-tetrahydrocannabinol [PMID 32103029]; Selenium [PMID 19244175]; aristolochic acid A [PMID 33212167]; arsenite(3-) [PMID 32406909]; benzene [PMID 19162166]; bisphenol A [PMID 21786754, 28628672, 30903817, 31675489, 34186270, 37567409]; chloropicrin [PMID 26352163]; cyclosporin A [PMID 20106945]; decabromodiphenyl ether [PMID 31675489]; dexamethasone [PMID 28628672]; diuron [PMID 35967413]; indometacin [PMID 28628672]; ivermectin [PMID 32959892]; perfluorooctanoic acid [PMID 26879310]; phenethyl isothiocyanate; ribonucleotide; sodium arsenite [PMID 30528433, 33939924]; sunitinib [PMID 31533062].
RPS21 is in a complex with CAPRIN1; G3BP1.